Source: MiMeDB, the Microbial Metabolites Database

Reactions (main precursor => main product)
S-Adenosylmethionine => 5'-Methylthioadenosine; enzyme: tRNA-uridine aminocarboxypropyltransferase; found in 1 microbe, among them Escherichia coli; source RHEA

Reaction type: Transfer of a tRNA-uridine aminocarboxypropyl group